3alpha,17alpha-dihydroxy-5alpha-pregnan-20-one + reduced [NADPH--hemoprotein reductase] + O2 = androsterone + acetate + oxidized [NADPH--hemoprotein reductase] + H2O + 2 H(+)
Rhea reaction RHEA:84259

Participants:
- 3alpha,17alpha-dihydroxy-5alpha-pregnan-20-one [3α,17α-dihydroxy-5α-pregnan-20-one]: CHEBI:194477; formula C21H34O3, charge 0; SMILES CC(=O)[C@@]1(O)CC[C@H]2[C@@H]3CC[C@H]4C[C@H](O)CC[C@]4(C)[C@H]3CC[C@@]21C
- reduced [NADPH--hemoprotein reductase]: GENERIC:11964; reactive part FMNH2 (CHEBI:57618)
- O2 [dioxygen]: CHEBI:15379; formula O2, charge 0; SMILES O=O
- androsterone: CHEBI:16032; formula C19H30O2, charge 0; SMILES C[C@]12CC[C@@H](O)C[C@@H]1CC[C@@H]1[C@@H]2CC[C@]2(C)C(=O)CC[C@@H]12
- acetate: CHEBI:30089; formula C2H3O2, charge -1; SMILES CC(=O)[O-]
- oxidized [NADPH--hemoprotein reductase]: GENERIC:11965; reactive part FMN (CHEBI:58210)
- H2O [water]: CHEBI:15377; formula H2O, charge 0; SMILES O
- 2 x H(+) [hydron]: CHEBI:15378; formula H, charge 1; SMILES [H+]
Reaction SMILES (left to right): [H][C@@]12CC[C@]3([H])[C@]([H])(CC[C@@]4(C)[C@@]3([H])CC[C@]4(O)C(C)=O)[C@@]1(C)CC[C@@H](O)C2.CC1=C(C)C=C2C(=C1)NC1=C(NC(=O)NC1=O)N2C[C@H](O)[C@H](O)[C@H](O)COP(=O)([O-])[O-].O=O>>[H][C@@]12CC[C@]3([H])[C@]([H])(CC[C@]4(C)C(=O)CC[C@@]34[H])[C@@]1(C)CC[C@@H](O)C2.CC(=O)[O-].CC1=C(C)C=C2C(=C1)/N=C1/C(=O)[N-]C(=O)N=C1N2C[C@H](O)[C@H](O)[C@H](O)COP(=O)([O-])[O-].[H]O[H].[H+].[H+]
Status: approved, chemically balanced.

Literature: PMID:29277707
